hydrogen (1S)-1-[(2S)-2-amino-4-methylpentanamido]ethylphosphonate (cpd46098) in ModelSEED biochemistry

formula C8H19N2O4P, charge 0, mass 238.223; SMILES CC(C)C[C@H]([NH3+])C(=O)N[C@H](C)P(=O)([O-])O; InChIKey BPOGEECQMYCWJL-BQBZGAKWSA-N

MetaCyc CPD-22778

Formed in:
- H+ + Charged-LEU-tRNAs + [(S)-1-aminoethyl]phosphonate <=> LEU-tRNAs + hydrogen (1S)-1-[(2S)-2-amino-4-methylpentanamido]ethylphosphonate (rxn59677)
Consumed in:
- S-Adenosyl-L-methionine + hydrogen (1S)-1-[(2S)-2-amino-4-methylpentanamido]ethylphosphonate => S-Adenosyl-homocysteine + H+ + (1S)-1-[(2S)-2-amino-4-methylpentanamido]ethyl(methoxy)phosphinate (rxn60596)